Automatic matches of the figure's words to Homo sapiens gene names (unchecked): DKK4, LRP6, APC, NKD1, CTNNB1, MYC, CCND1, CD44, PITX2

Caption: Canonical Wnt pathway illustrating the roles of PITX2 dependant genes. Solid lines indicate activated state and discontinuous lines indicated inhibited state of the pathway. Genes highlighted in yellow shapes showed significant reduction upon PITX2 downregulation. When activated by the Wnt ligands, the Frizzled/LRP1/6 receptor complex inhibits the GSK3/Axin/APC complex and stabilizes beta-Catenin. Subsequently beta-Catenin facilitates the nuclear translocation of TCF/LEF complex resulting in the transactivation of target genes including PITX2, NKD1, DKK4, and several other genes contributing to invasion and metastasis. NKD1 antagonizes the Wnt pathway as transcriptional repressor and also by mediating the degradation of DVL1
Paper: Paired-like Homeodomain Transcription factor 2 expression by breast cancer bone marrow disseminated tumor cells is associated with early recurrent disease development. Sreeraj G. Pillai, et al. Breast Cancer Res Treat. 2015;153(3):507-517. PMC4589549, F4
Pathway figure: Canonical Wnt pathway illustrating the roles of PITX2 dependant genes
